beta-Phellandrene (cpd21061) in ModelSEED biochemistry

formula C10H16, charge 0, mass 136.0; SMILES C=C1C=CC(C(C)C)CC1; InChIKey LFJQCDVYDGGFCH-UHFFFAOYSA-N

Synonyms: 2-p-menthadiene; 3-isopropyl-6-methylene-1-cyclohexene; 3-methylene-6-(1-methylethyl)cyclohexene; 3-methylidene-6-(propan-2-yl)cyclohex-1-ene; 4-isopropyl-1-methylene-2-cyclohexene; beta-Phellandren; p-mentha-1(7),2-diene

KEGG C19818; ChEBI 48741

Formed in:
- Neryl diphosphate => PPi + beta-Phellandrene (rxn16531, EC 4.2.3.51)
- Geranyldiphosphate => PPi + beta-Phellandrene (rxn49687)